L-isoleucine biosynthesis in Pseudomonas putida (strain GB-1)

Class: Amino-acid biosynthesis

Sub-pathway: L-isoleucine from 2-oxobutanoate
Step 2 of 4: Ketol-acid reductoisomerase (NADP(+)), gene ilvC (PputGB1_4676), UniProt B0KHU2, EC 1.1.1.86
  (2R)-2,3-dihydroxy-3-methylbutanoate + NADP(+) = (2S)-2-acetolactate + NADPH + H(+) [RHEA:22068]
  (2R,3R)-2,3-dihydroxy-3-methylpentanoate + NADP(+) = (S)-2-ethyl-2-hydroxy-3-oxobutanoate + NADPH + H(+) [RHEA:13493]
  Cofactors: Mg(2+)
  Evidence for the pathway: by sequence model
Step 3 of 4: Dihydroxy-acid dehydratase, gene ilvD (PputGB1_5178), UniProt B0KN82, EC 4.2.1.9
  (2R)-2,3-dihydroxy-3-methylbutanoate => 3-methyl-2-oxobutanoate + H2O [RHEA:24809]
  (2R,3R)-2,3-dihydroxy-3-methylpentanoate => (S)-3-methyl-2-oxopentanoate + H2O [RHEA:27694]
  Cofactors: [2Fe-2S] cluster, Mg(2+)
  Function: Functions in the biosynthesis of branched-chain amino acids. Catalyzes the dehydration of (2R,3R)-2,3-dihydroxy-3-methylpentanoate (2,3-dihydroxy-3-methylvalerate) into 2-oxo-3-methylpentanoate (2-oxo-3-methylvalerate) and of (2R)-2,3-dihydroxy-3-methylbutanoate (2,3-dihydroxyisovalerate) into 2-oxo-3-methylbutanoate (2-oxoisovalerate), the penultimate precursor to L-isoleucine and L-valine, respectively.
  Evidence for the pathway: by sequence model
